A glycan

Properties:
  Composition: (LXyl)1 (Rha)1 (Rha4NAc)1 (*)2

The glycan described above: (LXyl)1 (Rha)1 (Rha4NAc)1 (*)2
KEGG glycan G12824

Cross-references:
  GlyTouCan: G81105MP

References:
  Senchenkova SN et al. Structure of the O-polysaccharide of Xanthomonas cassavae GSPB 2437. Carbohydr Res 339:157-60 (2004) PMID:14659683
